Rosiglitazone
Bos taurus, Comparative Toxicogenomics Database, MeSH D000077154

Rosiglitazone results in increased expression of mRNA:
- PPARG (PMID 17622750)

Interactions in context:
- Cycloheximide inhibits the reaction [Rosiglitazone results in increased expression of PPARG protein] (PMID 17622750)
- Hydrogen Peroxide inhibits the reaction [Rosiglitazone results in increased activity of PPARG protein] (PMID 17622750)
- [Rosiglitazone co-treated with Hydrogen Peroxide] results in increased expression of PPARG protein (PMID 17622750)
- Rosiglitazone results in increased expression of and results in increased activity of PPARG protein (PMID 17622750)
- Rosiglitazone results in decreased activity of and results in decreased phosphorylation of RPS6KB1 protein (PMID 16825603)
- 2-chloro-5-nitrobenzanilide inhibits the reaction [Rosiglitazone inhibits the reaction [lipopolysaccharide, Escherichia coli O111 B4 results in increased expression of TNF protein]] (PMID 21798687)
- Rosiglitazone inhibits the reaction [lipopolysaccharide, Escherichia coli O111 B4 results in increased expression of TNF protein] (PMID 21798687)
